Equation: (2E)-geranial + NAD(+) + H2O = geranate + NADH + 2 H(+)
Left side:
- (2E)-geranial [geranial]: CHEBI:16980; formula C10H16O, charge 0; SMILES CC(C)=CCC/C(C)=C/C=O
- NAD(+) [NAD(1−)]: CHEBI:57540; formula C21H26N7O14P2, charge -1; SMILES NC(=O)c1ccc[n+]([C@@H]2O[C@H](COP(=O)([O-])OP(=O)([O-])OC[C@H]3O[C@@H](n4cnc5c(N)ncnc54)[C@H](O)[C@@H]3O)[C@@H](O)[C@H]2O)c1
- H2O [water]: CHEBI:15377; formula H2O, charge 0; SMILES O
Right side:
- geranate: CHEBI:67260; formula C10H15O2, charge -1; SMILES CC(C)=CCC/C(C)=C/C(=O)[O-]
- NADH [NADH(2−)]: CHEBI:57945; formula C21H27N7O14P2, charge -2; SMILES NC(=O)C1=CN([C@@H]2O[C@H](COP(=O)([O-])OP(=O)([O-])OC[C@H]3O[C@@H](n4cnc5c(N)ncnc54)[C@H](O)[C@@H]3O)[C@@H](O)[C@H]2O)C=CC1
- 2 x H(+) [hydron]: CHEBI:15378; formula H, charge 1; SMILES [H+]
Reaction SMILES (left to right): CC(C)=CCC/C(C)=C/C=O.NC(=O)C1=CC=C[N+]([C@@H]2O[C@H](COP(=O)([O-])OP(=O)([O-])OC[C@H]3O[C@@H](N4C=NC5=C4N=CN=C5N)[C@H](O)[C@@H]3O)[C@@H](O)[C@H]2O)=C1.[H]O[H]>>CC(C)=CCC/C(C)=C/C(=O)[O-].NC(=O)C1=CN([C@@H]2O[C@H](COP(=O)([O-])OP(=O)([O-])OC[C@H]3O[C@@H](N4C=NC5=C4N=CN=C5N)[C@H](O)[C@@H]3O)[C@@H](O)[C@H]2O)C=CC1.[H+].[H+]
Status: approved, chemically balanced.
Specific form of: an aldehyde + NAD(+) + H2O = a carboxylate + NADH + 2 H(+) (RHEA:16185)

Enzymes curated in Swiss-Prot (1 proteins, 1 organisms):
- Castellaniella defragrans (strain DSM 12143 / CCUG 39792 / 65Phen) (Alcaligenes defragrans): geoB (H1ZV37; physiological direction left-to-right; experimental; PMID:22286981)

Literature: PMID:22286981, PMID:11778886

Enzyme classification: EC 1.2.1.86, geranial dehydrogenase
Gene Ontology function: GO:0034832 geranial dehydrogenase (NAD+) activity
Cross-references: MetaCyc RXN-11970
Rhea entry RHEA:34351.
